pathway: Lipoic acid metabolism

ModelSEED model template for microbial. Each reaction is followed by the functional roles that bring it into a model.

Octanoyl-ACP + Apoprotein <=> H+ + ACP + Protein N6-(octanoyl)lysine (rxn07580; conditional)
ATP + H+ + Lipoate <=> PPi + Lipoyl-AMP (rxn07584; conditional)
  requires: Lipoate-protein ligase A
Lipoyl-AMP + Apoprotein <=> AMP + 2 H+ + Protein N6-(lipoyl)lysine (rxn07585; conditional)
ATP + H+ + (R)-Lipoic acid => PPi + Lipoyl-AMP (rxn15699; gapfilling)